RHEA:28827: putrescine(in) + L-ornithine(out) = putrescine(out) + L-ornithine(in)

Participants:
- putrescine [1,4-butanediammonium] (inside): CHEBI:326268; formula C4H14N2, charge 2; SMILES [NH3+]CCCC[NH3+]
- L-ornithine [L-ornithinium(1+)] (outside): CHEBI:46911; formula C5H13N2O2, charge 1; SMILES [NH3+]CCC[C@H]([NH3+])C(=O)[O-]
- putrescine [1,4-butanediammonium] (outside): CHEBI:326268; formula C4H14N2, charge 2; SMILES [NH3+]CCCC[NH3+]
- L-ornithine [L-ornithinium(1+)] (inside): CHEBI:46911; formula C5H13N2O2, charge 1; SMILES [NH3+]CCC[C@H]([NH3+])C(=O)[O-]
Reaction SMILES (left to right): [NH3+]CCCC[NH3+].[NH3+]CCC[C@H]([NH3+])C(=O)[O-]>>[NH3+]CCCC[NH3+].[NH3+]CCC[C@H]([NH3+])C(=O)[O-]
Status: approved, transport across a membrane, chemically balanced.
Cross-references: EcoCyc TRANS-RXN0-211; MetaCyc TRANS-RXN0-211

Enzymes curated in Swiss-Prot (3 proteins, 3 organisms):
- Escherichia coli (strain K12): potE, Putrescine transporter PotE (P0AAF1; physiological direction left-to-right; experimental; PMID:1584788, PMID:9045651)
- Escherichia coli O6:H1 (strain CFT073 / ATCC 700928 / UPEC): potE, Putrescine transporter PotE (P0AAF2; physiological direction left-to-right; by sequence model)
- Haemophilus influenzae (strain ATCC 51907 / DSM 11121 / KW20 / Rd): potE, Putrescine transporter PotE (P44768; physiological direction left-to-right; by sequence model)

Literature: PMID:9045651
